Pathway figure: Therapeutic strategies for pediatric asthma, with emphasis on NLRP3-targeted approaches
Paper: NLRP3 inflammasome expression in pediatric asthma: sputum-based insights, inflammatory mechanisms, and targeted therapeutic strategies. Mohammed AbuBaha, et al. Allergy Asthma Clin Immunol. 2026;22(NA). PMC12771812, F3
Possible Homo sapiens genes, matched automatically to the figure's text: NLRP3, IL5, IL13, TSLP, IL17A

Caption: Therapeutic strategies for pediatric asthma, with emphasis on NLRP3-targeted approaches. This schematic illustrates three major categories of asthma therapy: conventional anti-inflammatory treatments (e.g., inhaled corticosteroids, LABA, and LTRA), emerging experimental strategies targeting the NLRP3 inflammasome pathway (including MCC950, Ac-YVAD-cmk, and OLT1177), and approved biologic therapies aimed at downstream cytokines involved in T2-high and T2-low asthma phenotypes. While conventional treatments are widely used, their limitations in steroid-resistant or neutrophilic asthma highlight the need for novel approaches. Experimental NLRP3 inhibitors and cytokine-blocking agents represent potential therapeutic advancements, especially for difficult-to-treat pediatric asthma. ICS: Inhaled corticosteroids, LABA: Long-acting beta-agonist, LTRA: Leukotriene receptor antagonist, NLRP3: NOD-like receptor family pyrin domain-containing 3, Ac-YVAD-cmk: Acetyl-YVAD-chloromethylketone, Ig: immunoglobulin, IL: Interleukin, TSLP: Thymic stromal lymphopoietin
